Reaction: 1,2-Diacyl-sn-glycerol(18:2(9Z,12Z)/20:5(5Z,8Z,11Z,14Z,17Z)) + Phosphatidylethanolamine(16:0/18:3(6Z,9Z,12Z)) = Triacylglycerol (18:2(9Z,12Z)/20:5(5Z,8Z,11Z,14Z,17Z)/18:3(6Z,9Z,12Z)) + 1-hexadecanoyl-sn-glycero-3-phosphoethanolamine
Not balanced or not checked.

The same reaction in each source database:
- BiGG: 1-Acyl-sn-glycero-3-phosphoethanolamine (n-C16:0) + Triacylglycerol (18:2(9Z,12Z)/20:5(5Z,8Z,11Z,14Z,17Z)/18:3(6Z,9Z,12Z)) = 1,2-Diacyl-sn-glycerol(18:2(9Z,12Z)/20:5(5Z,8Z,11Z,14Z,17Z)) + Phosphatidylethanolamine(16:0/18:3(6Z,9Z,12Z))

Names: Phospholipid: diacylglycerol acyltransferase (18:2(9Z,12Z)/20:5(5Z,8Z,11Z,14Z,17Z)/18:3(6Z,9Z,12Z))

Source identifiers: BiGG PLDAGAT_LNA_EPA_GLNA_PE_10_c
MetaNetX MNXR161540
